CblR regulon
Pyrobaculum islandicum DSM 4184, RegPrecise 3

Biological process: Cobalamin biosynthesis
Regulog: CblR - Thermoproteales
Regulator type: Transcription factor
Size: 3 genes in 1 operons
Method: comparative genomics reconstruction; positions are relative to the first gene's start codon

Regulated operons:
- nrdD-nrdG-Pisl_0224. Site: TATGGGAAATTTGTCCCTTA at -23 (score 6). Genes: nrdD (Pisl_0226): Ribonucleotide reductase of class III (anaerobic), large subunit (EC 1.17.4.2); nrdG (Pisl_0225): Ribonucleotide reductase of class III (anaerobic), activating protein (EC 1.97.1.4); Pisl_0224: hypothetical protein.
